# 4-aminobutyrate aminotransferase (UGA1, YGR019W, UniProt P17649); also called GABA aminotransferase, GABA-AT, Gamma-amino-N-butyrate transaminase, GABA transaminase

Organism: Saccharomyces cerevisiae S288C
EC: 2.6.1.19
Location: Cytoplasm
General function: Involved in 4-aminobutyrate transaminase activity
Specific function: Required for the degradation of gamma-aminobutyric acid (GABA), which is important for utilization of GABA as nitrogen source and for oxidative stress tolerance. Deaminates GABA to succinate semialdehyde, which in turn is converted to succinate by the succinate-semialdehyde dehydrogenase UGA2. Cannot transaminate beta-alanine (BAL)

## Reactions
4-(Glutamylamino) butanoate + Oxoglutaric acid => L-Glutamic acid + Succinic acid semialdehyde
Oxoglutaric acid + gamma-Aminobutyric acid => L-Glutamic acid + Succinic acid semialdehyde

## Pathways
Glutamate Metabolism (PW002376); beta-Alanine metabolism (PW002381); Alanine, aspartate and glutamate metabolism (ec00250); Butanoate metabolism (ec00650); Propanoate metabolism (ec00640); beta-Alanine metabolism (ec00410)

## Metabolites
Oxoglutaric acid; Succinic acid semialdehyde; L-Glutamic acid; gamma-Aminobutyric acid; 4-(Glutamylamino) butanoate

## Gene Ontology
Function: 4-aminobutyrate transaminase activity; catalytic activity; transferase activity; binding; transferase activity, transferring nitrogenous groups; transaminase activity; cofactor binding; pyridoxal phosphate binding
Process: gamma-aminobutyric acid metabolic process; metabolic process; cellular amino acid derivative metabolic process; cellular metabolic process; cellular amino acid and derivative metabolic process

## References
PMID 2190186, PMID 17355287, PMID 9290212, PMID 9169869, PMID 17322287, PMID 3888627, PMID 11914276, PMID 14562106, PMID 18407956, PMID 19411412